4-Hydroxy-2',3,3',4',5'-pentachlorobiphenyl
KEGG compound C14377
Also called: 2',3,3',4',5'-Pentachloro-4-biphenylol; 4-Hydroxy-PCB 106

[Properties]
* Formula: C12H5Cl5O
* Exact mass: 339.8783
* Mol weight: 342.4325

[Cross-references]
* PubChem: 17395377
* NIKKAJI: J855.489G
